# Pyridoxal phosphate + L-Histidine <=> 4-Amino-2-methyl-5-(phosphooxymethyl)pyrimidine
KEGG reaction R10686

[Equation]
Pyridoxal phosphate + L-Histidine <=> 4-Amino-2-methyl-5-(phosphooxymethyl)pyrimidine

[Compounds]
* Pyridoxal phosphate (C00018, C8H10NO6P)
* L-Histidine (C00135, C6H9N3O2)
* 4-Amino-2-methyl-5-(phosphooxymethyl)pyrimidine (C04556, C6H10N3O4P)

[Pathways]
* Thiamine metabolism (map00730)
* Metabolic pathways (map01100)
* Biosynthesis of cofactors (map01240)

[Modules]
* Thiamine biosynthesis, pyridoxal-5P => TMP/thiamine/TPP (M00898)

[Orthologs]
* pyrimidine precursor biosynthesis enzyme (THI5, K18278): budding yeast THI13, THI5, THI11, THI12

[Comment]
* incomplete reaction

[Cross-references]
* RHEA: 65759
